Curated chemical-gene interactions, Comparative Toxicogenomics Database
Organism: Planorbidae

The compound results in increased activity of protein:
- ACHE (PMID 9352214)

Compound: 4-nitrophenol (MeSH C024836)
